# Podxl
Organism: Mus musculus
Protein name: Podocalyxin

Receptors in cell-cell communication lists:
- Sell (L-selectin): listed by Baccin 2020, Cain 2020, CellTalkDB, ConnectomeDB2025, Skelly 2018; inferred from the human pair; membrane ligand; curators' verdict: correct; PMID 9625756, 22814396
- Sele (E-selectin): listed by ConnectomeDB2025; inferred from the human pair; PMID 22814396